MNXR192067: sucrose:(acceptor) 3-oxidoreductase

Reaction: sucrose + FAD = FADH2 + 2 H(+) + 3-dehydro-alpha-D-glucosyl beta-D-fructofuranoside
Mass and charge balanced.
Compounds:
- sucrose (MNXM1104180; chebi:17992), C12H22O11, charge 0, SMILES OC[C@H]1O[C@@](CO)(O[C@H]2O[C@H](CO)[C@@H](O)[C@H](O)[C@H]2O)[C@@H](O)[C@@H]1O
- FAD (MNXM1364149; chebi:57692), C27H33N9O15P2, charge 0, SMILES CC1=CC2=C(C=C1C)N(C[C@H](O)[C@H](O)[C@H](O)COP(=O)(O)OP(=O)(O)OC[C@H]1O[C@@H](N3C=NC4=C3N=CN=C4N)[C@H](O)[C@@H]1O)C1=NC(=O)NC(=O)C1=N2
- FADH2 (MNXM1105762; chebi:58307), C27H33N9O15P2, charge -2, SMILES CC1=CC2=C(C=C1C)N(C[C@H](O)[C@H](O)[C@H](O)COP(=O)([O-])OP(=O)([O-])OC[C@H]1O[C@@H](N3C=NC4=C3N=CN=C4N)[C@H](O)[C@@H]1O)C1=C(N2)C(=O)NC(=O)N1
- H(+) (MNXM1; mnx:PROTON), H, charge 1, SMILES [H+]
- 3-dehydro-alpha-D-glucosyl beta-D-fructofuranoside (MNXM2937; chebi:17429), C12H20O11, charge 0, SMILES O=C1[C@@H](O)[C@@H](O[C@]2(CO)O[C@H](CO)[C@@H](O)[C@@H]2O)O[C@H](CO)[C@H]1O
EC numbers: 1.1.99.13 (glucoside 3-dehydrogenase (acceptor))

The same reaction in each source database:
- KEGG R00807 (sucrose:(acceptor) 3-oxidoreductase): Sucrose + FAD <=> 3-Ketosucrose + FADH2
- KEGG R06233: Sucrose + FAD <=> 3-Ketosucrose + FADH2
- ModelSEED rxn00580 (Sucrose:(acceptor) 3-oxidoreductase; R00807): FAD + Sucrose = FADH2 + 3-Ketosucrose
